Reaction catalysed:
- D-glucuronate = D-fructuronate
Rhea reactions: D-glucuronate = D-fructuronate (RHEA:13049); aldehydo-D-galacturonate = keto-D-tagaturonate (RHEA:27702)
Pathways recorded on its proteins:
- Carbohydrate metabolism; pentose and glucuronate interconversion (132)

Swiss-Prot proteins (132 in 132 organisms):
- Actinobacillus succinogenes (strain ATCC 55618 / DSM 22257 / CCUG 43843 / 130Z): uxaC (A6VKM8)
- Bacillus licheniformis (strain ATCC 14580 / DSM 13 / JCM 2505 / CCUG 7422 / NBRC 12200 / NCIMB 9375 / NCTC 10341 / NRRL NRS-1264 / Gibson 46): uxaC (Q65F21)
- Bacillus pumilus (strain SAFR-032): uxaC (A8FHC4)
- Bacillus subtilis (strain 168): uxaC (O34808)
- Bacillus velezensis (strain DSM 23117 / BGSC 10A6 / LMG 26770 / FZB42) (Bacillus amyloliquefaciens subsp. plantarum): uxaC (A7Z3M5)
- Bacteroides fragilis (strain ATCC 25285 / DSM 2151 / CCUG 4856 / JCM 11019 / LMG 10263 / NCTC 9343 / Onslow / VPI 2553 / EN-2): uxaC (Q5LCT3)
- Bacteroides fragilis (strain YCH46): uxaC (Q64TY9)
- Bacteroides thetaiotaomicron (strain ATCC 29148 / DSM 2079 / JCM 5827 / CCUG 10774 / NCTC 10582 / VPI-5482 / E50): uxaC (Q8A9J2)
- Brachyspira hyodysenteriae (strain ATCC 49526 / WA1): uxaC (C0QWA9)
- Brucella canis (strain ATCC 23365 / NCTC 10854 / RM-666): uxaC (A9MC99)
- Brucella melitensis biotype 1 (strain ATCC 23456 / CCUG 17765 / NCTC 10094 / 16M): uxaC (Q8YCQ2)
- Brucella suis (strain ATCC 23445 / NCTC 10510): uxaC (A9WZA1)
- Brucella suis biovar 1 (strain 1330): uxaC (Q8FVM4)
- Caldanaerobacter subterraneus subsp. tengcongensis (strain DSM 15242 / JCM 11007 / NBRC 100824 / MB4) (Thermoanaerobacter tengcongensis): uxaC (Q8R8Q6)
- Caldicellulosiruptor bescii (strain ATCC BAA-1888 / DSM 6725 / KCTC 15123 / Z-1320) (Anaerocellum thermophilum): uxaC (B9MS46)
- Caldicellulosiruptor saccharolyticus (strain ATCC 43494 / DSM 8903 / Tp8T 6331): uxaC (A4XKU9)
- Caulobacter vibrioides (strain ATCC 19089 / CIP 103742 / CB 15) (Caulobacter crescentus): uxaC (Q9A874)
- Caulobacter vibrioides (strain NA1000 / CB15N) (Caulobacter crescentus): uxaC (B8H5V4)
- Cellvibrio japonicus (strain Ueda107) (Pseudomonas fluorescens subsp. cellulosa): uxaC (B3PBK5)
- Clostridium acetobutylicum (strain ATCC 824 / DSM 792 / JCM 1419 / IAM 19013 / LMG 5710 / NBRC 13948 / NRRL B-527 / VKM B-1787 / 2291 / W): uxaC (Q97L70)
- Clostridium perfringens (strain 13 / Type A): uxaC (Q8XP14)
- Corynebacterium efficiens (strain DSM 44549 / YS-314 / AJ 12310 / JCM 11189 / NBRC 100395): uxaC (Q8FMX2)
- Corynebacterium glutamicum (strain ATCC 13032 / DSM 20300 / JCM 1318 / BCRC 11384 / CCUG 27702 / LMG 3730 / NBRC 12168 / NCIMB 10025 / NRRL B-2784 / 534): uxaC (Q8NMT1)
- Cronobacter sakazakii (strain ATCC BAA-894) (Enterobacter sakazakii): uxaC (A7MIR9)
- Cutibacterium acnes (strain DSM 16379 / KPA171202) (Propionibacterium acnes): uxaC (Q6A5D0)
- Edwardsiella ictaluri (strain 93-146): uxaC (C5BH54)
- Endomicrobium trichonymphae: uxaC (B1GZ68)
- Escherichia coli (strain 55989 / EAEC): uxaC (B7LH20)
- Escherichia coli (strain ATCC 8739 / DSM 1576 / NBRC 3972 / NCIMB 8545 / WDCM 00012 / Crooks): uxaC (B1IRM5)
- Escherichia coli (strain K12 / DH10B): uxaC (B1XG96)
- Escherichia coli (strain K12 / MC4100 / BW2952): uxaC (C4ZR08)
- Escherichia coli (strain K12): uxaC (P0A8G3)
- Escherichia coli (strain SE11): uxaC (B6I464)
- Escherichia coli (strain SMS-3-5 / SECEC): uxaC (B1LFJ0)
- Escherichia coli O127:H6 (strain E2348/69 / EPEC): uxaC (B7UIZ9)
- Escherichia coli O139:H28 (strain E24377A / ETEC): uxaC (A7ZRX6)
- Escherichia coli O157:H7: uxaC (Q8XAI7)
- Escherichia coli O157:H7 (strain EC4115 / EHEC): uxaC (B5YRY4)
- Escherichia coli O17:K52:H18 (strain UMN026 / ExPEC): uxaC (B7ND80)
- Escherichia coli O1:K1 / APEC: uxaC (A1AG09)
- Escherichia coli O45:K1 (strain S88 / ExPEC): uxaC (B7MB25)
- Escherichia coli O6:H1 (strain CFT073 / ATCC 700928 / UPEC): uxaC (P0A8G4)
- Escherichia coli O6:K15:H31 (strain 536 / UPEC): uxaC (Q0TD14)
- Escherichia coli O7:K1 (strain IAI39 / ExPEC): uxaC (B7NJV5)
- Escherichia coli O8 (strain IAI1): uxaC (B7LZZ6)
- Escherichia coli O81 (strain ED1a): uxaC (B7N095)
- Escherichia coli O9:H4 (strain HS): uxaC (A8A4Q0)
- Escherichia fergusonii (strain ATCC 35469 / DSM 13698 / CCUG 18766 / IAM 14443 / JCM 21226 / LMG 7866 / NBRC 102419 / NCTC 12128 / CDC 0568-73): uxaC (B7LMX3)
- Flavobacterium johnsoniae (strain ATCC 17061 / DSM 2064 / JCM 8514 / BCRC 14874 / CCUG 350202 / NBRC 14942 / NCIMB 11054 / UW101) (Cytophaga johnsonae): uxaC (A5FC03)
- Geobacillus stearothermophilus (Bacillus stearothermophilus): uxaC (Q9ZFL8)
- Geobacillus thermodenitrificans (strain NG80-2): uxaC (A4IP75)
- Haemophilus influenzae (strain 86-028NP): uxaC (Q4QPJ6)
- Haemophilus influenzae (strain PittGG): uxaC (A5UFL7)
- Halalkalibacterium halodurans (strain ATCC BAA-125 / DSM 18197 / FERM 7344 / JCM 9153 / C-125) (Bacillus halodurans): uxaC (Q9KEZ4)
- Histophilus somni (strain 2336) (Haemophilus somnus): uxaC (B0URH4)
- Klebsiella variicola (strain 342) (Klebsiella pneumoniae): uxaC (B5XTW7)
- Lachnoclostridium phytofermentans (strain ATCC 700394 / DSM 18823 / ISDg) (Clostridium phytofermentans): uxaC (A9KNI7)
- Lachnospira eligens (strain ATCC 27750 / DSM 3376 / VPI C15-48 / C15-B4) (Eubacterium eligens): uxaC (C4Z5P8)
- Lactococcus lactis subsp. cremoris (strain MG1363): uxaC (A2RJK5)
- Lactococcus lactis subsp. cremoris (strain SK11): uxaC (Q02XT4)
- Lactococcus lactis subsp. lactis (strain IL1403) (Streptococcus lactis): uxaC (Q9CF53)
- Latilactobacillus sakei subsp. sakei (strain 23K) (Lactobacillus sakei subsp. sakei): uxaC (Q38ZF1)
- Mannheimia succiniciproducens (strain KCTC 0769BP / MBEL55E): uxaC (Q65V59)
- Marinomonas sp. (strain MWYL1): uxaC (A6VZ14)
- Mesorhizobium japonicum (strain LMG 29417 / CECT 9101 / MAFF 303099) (Mesorhizobium loti (strain MAFF 303099)): uxaC (Q98EW1)
- Nostoc punctiforme (strain ATCC 29133 / PCC 73102): uxaC (Q9KHA1)
- Oceanobacillus iheyensis (strain DSM 14371 / CIP 107618 / JCM 11309 / KCTC 3954 / HTE831): uxaC (Q8CXN4)
- Opitutus terrae (strain DSM 11246 / JCM 15787 / PB90-1): uxaC (B1ZP77)
- Pectobacterium atrosepticum (strain SCRI 1043 / ATCC BAA-672) (Erwinia carotovora subsp. atroseptica): uxaC (Q6D9H0)
- Pectobacterium carotovorum subsp. carotovorum (strain PC1): uxaC (C6DKE7)
- Phenylobacterium zucineum (strain HLK1): uxaC (B4RGF5)
- Phocaeicola vulgatus (strain ATCC 8482 / DSM 1447 / JCM 5826 / CCUG 4940 / NBRC 14291 / NCTC 11154) (Bacteroides vulgatus): uxaC (A6L4U4)
- Photorhabdus laumondii subsp. laumondii (strain DSM 15139 / CIP 105565 / TT01) (Photorhabdus luminescens subsp. laumondii): uxaC (Q7N9X5)
- Rhizobium meliloti (strain 1021) (Ensifer meliloti) (Sinorhizobium meliloti): uxaC (Q92V04)
- Rhizorhabdus wittichii (strain DSM 6014 / CCUG 31198 / JCM 15750 / NBRC 105917 / EY 4224 / RW1) (Sphingomonas wittichii): uxaC (A5V7I1)
- Salmonella agona (strain SL483): uxaC (B5F623)
- Salmonella arizonae (strain ATCC BAA-731 / CDC346-86 / RSK2980): uxaC (A9MQL9)
- Salmonella choleraesuis (strain SC-B67): uxaC (Q57JX8)
- Salmonella dublin (strain CT_02021853): uxaC (B5FV01)
- Salmonella enteritidis PT4 (strain P125109): uxaC (B5QYB2)
- Salmonella gallinarum (strain 287/91 / NCTC 13346): uxaC (B5RE96)
- Salmonella heidelberg (strain SL476): uxaC (B4THM8)
- Salmonella newport (strain SL254): uxaC (B4T5P8)
- Salmonella paratyphi A (strain AKU_12601): uxaC (B5BFV0)
- Salmonella paratyphi A (strain ATCC 9150 / SARB42): uxaC (Q5PMP8)
- Salmonella paratyphi B (strain ATCC BAA-1250 / SPB7): uxaC (A9N4U7)
- Salmonella paratyphi C (strain RKS4594): uxaC (C0PYB6)
- Salmonella schwarzengrund (strain CVM19633): uxaC (B4TVB3)
- Salmonella typhi: uxaC (Q8Z3R7)
- Salmonella typhimurium (strain LT2 / SGSC1412 / ATCC 700720): uxaC (Q8ZM23)
- Serratia proteamaculans (strain 568): uxaC (A8GJX5)
- Shigella boydii serotype 18 (strain CDC 3083-94 / BS512): uxaC (B2U1U1)
- Shigella boydii serotype 4 (strain Sb227): uxaC (Q31WU2)
- Shigella flexneri: uxaC (P0A8G5)
- Shigella flexneri serotype 5b (strain 8401): uxaC (Q0T0H6)
- Shigella sonnei (strain Ss046): uxaC (Q3YXD9)
- Shouchella clausii (strain KSM-K16) (Alkalihalobacillus clausii): uxaC (Q5WJC1)
- Solibacter usitatus (strain Ellin6076): uxaC (Q01VN6)
- Sphingopyxis alaskensis (strain DSM 13593 / LMG 18877 / RB2256) (Sphingomonas alaskensis): uxaC (Q1GNM2)
- Staphylococcus haemolyticus (strain JCSC1435): uxaC (Q4L320)
- Streptococcus agalactiae serotype III (strain NEM316): uxaC (Q8E6A3)
- Streptococcus agalactiae serotype Ia (strain ATCC 27591 / A909 / CDC SS700): uxaC (Q3K204)
- Streptococcus agalactiae serotype V (strain ATCC BAA-611 / 2603 V/R): uxaC (Q8E0M9)
- Streptococcus equi subsp. equi (strain 4047): uxaC (C0MA32)
- Streptococcus equi subsp. zooepidemicus (strain H70): uxaC (C0MCL4)
- Streptococcus equi subsp. zooepidemicus (strain MGCS10565): uxaC (B4U237)
- Streptococcus pneumoniae (strain 70585): uxaC (C1CAV7)
- Streptococcus uberis (strain ATCC BAA-854 / 0140J): uxaC (B9DSL9)
- Thermotoga maritima (strain ATCC 43589 / DSM 3109 / JCM 10099 / NBRC 100826 / MSB8): uxaC (Q9WXR9)
- Thermotoga neapolitana (strain ATCC 49049 / DSM 4359 / NBRC 107923 / NS-E): uxaC (B9K773)
- Thermotoga petrophila (strain ATCC BAA-488 / DSM 13995 / JCM 10881 / RKU-1): uxaC (A5IL06)
- Thermotoga sp. (strain RQ2): uxaC (B1LA87)
- Vibrio parahaemolyticus serotype O3:K6 (strain RIMD 2210633): uxaC (Q87FH3)
- Vibrio vulnificus (strain CMCP6): uxaC (Q8D556)
- Vibrio vulnificus (strain YJ016): uxaC (Q7MBZ3)
- Xanthomonas campestris pv. campestris (strain 8004): uxaC (Q4UNX6)
- Xanthomonas campestris pv. campestris (strain ATCC 33913 / DSM 3586 / NCPPB 528 / LMG 568 / P 25): uxaC (Q8P3F4)
- Xanthomonas campestris pv. campestris (strain B100): uxaC (B0RZ13)
- Xanthomonas citri pv. citri (strain 306): uxaC (Q8PET9)
- Xanthomonas euvesicatoria pv. vesicatoria (strain 85-10) (Xanthomonas campestris pv. vesicatoria): uxaC (Q3BMC5)
- Xanthomonas oryzae pv. oryzae (strain KACC10331 / KXO85): uxaC (Q9AM27)
- Xanthomonas oryzae pv. oryzae (strain MAFF 311018): uxaC (Q2NXQ2)
- Yersinia enterocolitica serotype O:8 / biotype 1B (strain NCTC 13174 / 8081): uxaC (A1JR25)
- Yersinia pestis: uxaC (Q8ZIC6)
- Yersinia pestis (strain Pestoides F): uxaC (A4THL9)
- Yersinia pestis bv. Antiqua (strain Angola): uxaC (A9R1P0)
- Yersinia pestis bv. Antiqua (strain Antiqua): uxaC (Q1C300)
- Yersinia pestis bv. Antiqua (strain Nepal516): uxaC (Q1CMK0)
- Yersinia pseudotuberculosis serotype I (strain IP32953): uxaC (Q665N8)
- Yersinia pseudotuberculosis serotype IB (strain PB1/+): uxaC (B2K3C6)
- Yersinia pseudotuberculosis serotype O:1b (strain IP 31758): uxaC (A7FE06)
- Yersinia pseudotuberculosis serotype O:3 (strain YPIII): uxaC (B1JL96)

This is EC 5.3.1.12, glucuronate isomerase.
Other names: D-glucuronate isomerase; uronate isomerase; uronic acid isomerase; uronic isomerase
Class: Isomerases (EC 5.-.-.-) > Intramolecular oxidoreductases (EC 5.3.-.-) > Interconverting aldoses and ketoses (EC 5.3.1.-)
Comments:
- Also converts D-galacturonate to D-tagaturonate.
